A compound

Properties:
  Formula: C12H4Cl2F6N4OS
  Exact mass: 435.9387
  Mol weight: 437.15

Classification:
  Pesticides > Pesticides > Insecticides > Pyrazole insecticides
  Animal drugs in Japan > 99  Agents for not mainly purpose of therapeutic > 993  Insecticides and insect-repellents > 9939  Other insecticides and insect repellents

The compound described above: Fipronil
KEGG compound C11099

Comment:
  Same as: D01042

Cross-references:
  CAS: 120068-37-3
  PubChem: 13281
  ChEBI: 5063
